Chlorine (part 2 of 2)
Rattus norvegicus, Comparative Toxicogenomics Database, MeSH D002713

- [Ozone co-treated with Chlorine] affects the expression of KCNJ8 mRNA (PMID 18636392)
- [Ozone co-treated with Chlorine] results in increased expression of KLKB1 mRNA (PMID 18636392)
- [Ozone co-treated with Chlorine] results in decreased expression of KRAS mRNA (PMID 18636392)
- [Ozone co-treated with Chlorine] affects the expression of LCAT mRNA (PMID 18636392)
- [Ozone co-treated with Chlorine] affects the expression of LIMK1 mRNA (PMID 18636392)
- [Ozone co-treated with Chlorine] results in increased expression of LIPC mRNA (PMID 18636392)
- [Ozone co-treated with Chlorine] results in increased expression of LIPE mRNA (PMID 18636392)
- [Ozone co-treated with Chlorine] results in increased expression of LYN mRNA (PMID 18636392)
- [Ozone co-treated with Chlorine] results in increased expression of MAL mRNA (PMID 18636392)
- [Ozone co-treated with Chlorine] results in decreased expression of MAP2K1 mRNA (PMID 18636392)
- [Ozone co-treated with Chlorine] results in decreased expression of MAPK1 mRNA (PMID 18636392)
- [Ozone co-treated with Chlorine] results in decreased expression of MAPK3 mRNA (PMID 18636392)
- [Ozone co-treated with Chlorine] results in decreased expression of MAX mRNA (PMID 18636392)
- [Ozone co-treated with Chlorine] results in increased expression of MC4R mRNA (PMID 18636392)
- [Ozone co-treated with Chlorine] results in increased expression of MCPT1 mRNA (PMID 18636392)
- [Ozone co-treated with Chlorine] results in decreased expression of MECP2 mRNA (PMID 18636392)
- [Ozone co-treated with Chlorine] results in decreased expression of MEOX2 mRNA (PMID 18636392)
- [Ozone co-treated with Chlorine] results in decreased expression of MGMT mRNA (PMID 18636392)
- [Ozone co-treated with Chlorine] affects the expression of MGST1 mRNA (PMID 18636392)
- [Ozone co-treated with Chlorine] results in decreased expression of MMP14 mRNA (PMID 18636392)
- [Ozone co-treated with Chlorine] results in increased expression of MRGPRF mRNA (PMID 18636392)
- [Ozone co-treated with Chlorine] results in increased expression of MTNR1A mRNA (PMID 18636392)
- [Ozone co-treated with Chlorine] results in decreased expression of MVP mRNA (PMID 18636392)
- [Ozone co-treated with Chlorine] results in increased expression of MYCS mRNA (PMID 18636392)
- [Ozone co-treated with Chlorine] affects the expression of MYO1B mRNA (PMID 18636392)
- [Ozone co-treated with Chlorine] results in increased expression of NELL1 mRNA (PMID 18636392)
- [Ozone co-treated with Chlorine] results in increased expression of NELL2 mRNA (PMID 18636392)
- [Ozone co-treated with Chlorine] affects the expression of NFKBIA mRNA (PMID 18636392)
- [Ozone co-treated with Chlorine] results in decreased expression of NME2 mRNA (PMID 18636392)
- [Ozone co-treated with Chlorine] results in increased expression of NOS1 mRNA (PMID 18636392)
- [Ozone co-treated with Chlorine] affects the expression of NPPC mRNA (PMID 18636392)
- [Ozone co-treated with Chlorine] results in increased expression of NPTXR mRNA (PMID 18636392)
- [Ozone co-treated with Chlorine] affects the expression of NR2C2 mRNA (PMID 18636392)
- [Ozone co-treated with Chlorine] results in increased expression of NR2F1 mRNA (PMID 18636392)
- [Ozone co-treated with Chlorine] results in decreased expression of NR3C2 mRNA (PMID 18636392)
- [Ozone co-treated with Chlorine] affects the expression of NR4A1 mRNA (PMID 18636392)
- [Ozone co-treated with Chlorine] results in decreased expression of NR4A3 mRNA (PMID 18636392)
- [Ozone co-treated with Chlorine] results in increased expression of NRP2 mRNA (PMID 18636392)
- [Ozone co-treated with Chlorine] affects the expression of NRXN1 mRNA (PMID 18636392)
- [Ozone co-treated with Chlorine] affects the expression of NRXN2 mRNA (PMID 18636392)
- [Ozone co-treated with Chlorine] affects the expression of NTRK1 mRNA (PMID 18636392)
- [Ozone co-treated with Chlorine] affects the expression of NTSR2 mRNA (PMID 18636392)
- [Ozone co-treated with Chlorine] results in decreased expression of ODC1 mRNA (PMID 18636392)
- [Ozone co-treated with Chlorine] affects the expression of OPRK1 mRNA (PMID 18636392)
- [Ozone co-treated with Chlorine] results in increased expression of OR7D11 mRNA (PMID 18636392)
- [Ozone co-treated with Chlorine] results in decreased expression of PAK1 mRNA (PMID 18636392)
- [Ozone co-treated with Chlorine] results in decreased expression of PBSN mRNA (PMID 18636392)
- [Ozone co-treated with Chlorine] affects the expression of PCNA mRNA (PMID 18636392)
- [Ozone co-treated with Chlorine] affects the expression of PCSK7 mRNA (PMID 18636392)
- [Ozone co-treated with Chlorine] affects the expression of PDAP1 mRNA (PMID 18636392)
- [Ozone co-treated with Chlorine] results in increased expression of PDE4D mRNA (PMID 18636392)
- [Ozone co-treated with Chlorine] affects the expression of PDGFRB mRNA (PMID 18636392)
- [Ozone co-treated with Chlorine] results in decreased expression of PDIA4 mRNA (PMID 18636392)
- [Ozone co-treated with Chlorine] results in decreased expression of PDLIM1 mRNA (PMID 18636392)
- [Ozone co-treated with Chlorine] results in increased expression of PFKFB4 mRNA (PMID 18636392)
- [Ozone co-treated with Chlorine] results in decreased expression of PGAP2 mRNA (PMID 18636392)
- [Ozone co-treated with Chlorine] results in increased expression of PHB1 mRNA (PMID 18636392)
- [Ozone co-treated with Chlorine] affects the expression of PI4KA mRNA (PMID 18636392)
- [Ozone co-treated with Chlorine] results in increased expression of PLA2G2C mRNA (PMID 18636392)
- [Ozone co-treated with Chlorine] results in decreased expression of PLAT mRNA (PMID 18636392)
- [Ozone co-treated with Chlorine] results in decreased expression of PLEC mRNA (PMID 18636392)
- [Ozone co-treated with Chlorine] results in decreased expression of PLPP1 mRNA (PMID 18636392)
- [Ozone co-treated with Chlorine] results in decreased expression of PMP22 mRNA (PMID 18636392)
- [Ozone co-treated with Chlorine] results in increased expression of PNLIP mRNA (PMID 18636392)
- [Ozone co-treated with Chlorine] results in decreased expression of PPP2CA mRNA (PMID 18636392)
- [Ozone co-treated with Chlorine] results in decreased expression of PPP2CB mRNA (PMID 18636392)
- [Ozone co-treated with Chlorine] results in decreased expression of PRDX2 mRNA (PMID 18636392)
- [Ozone co-treated with Chlorine] results in decreased expression of PRMT1 mRNA (PMID 18636392)
- [Ozone co-treated with Chlorine] results in decreased expression of PSMA1 mRNA (PMID 18636392)
- [Ozone co-treated with Chlorine] results in decreased expression of PSMA2 mRNA (PMID 18636392)
- [Ozone co-treated with Chlorine] affects the expression of PSMA3L mRNA (PMID 18636392)
- [Ozone co-treated with Chlorine] results in decreased expression of PSMA4 mRNA (PMID 18636392)
- [Ozone co-treated with Chlorine] results in decreased expression of PSMB3 mRNA (PMID 18636392)
- [Ozone co-treated with Chlorine] affects the expression of PSMB4 mRNA (PMID 18636392)
- [Ozone co-treated with Chlorine] results in decreased expression of PSMB6 mRNA (PMID 18636392)
- [Ozone co-treated with Chlorine] results in decreased expression of PSMB8 mRNA (PMID 18636392)
- [Ozone co-treated with Chlorine] results in decreased expression of PSMC1 mRNA (PMID 18636392)
- [Ozone co-treated with Chlorine] results in decreased expression of PSMC2 mRNA (PMID 18636392)
- [Ozone co-treated with Chlorine] affects the expression of PSMC4 mRNA (PMID 18636392)
- [Ozone co-treated with Chlorine] affects the expression of PSMC5 mRNA (PMID 18636392)
- [Ozone co-treated with Chlorine] affects the expression of PTAFR mRNA (PMID 18636392)
- [Ozone co-treated with Chlorine] results in increased expression of PTN mRNA (PMID 18636392)
- [Ozone co-treated with Chlorine] results in decreased expression of PTPN11 mRNA (PMID 18636392)
- [Ozone co-treated with Chlorine] affects the expression of PTPN7 mRNA (PMID 18636392)
- [Ozone co-treated with Chlorine] affects the expression of PTPRR mRNA (PMID 18636392)
- [Ozone co-treated with Chlorine] affects the expression of RAB15 mRNA (PMID 18636392)
- [Ozone co-treated with Chlorine] affects the expression of RAB1A mRNA (PMID 18636392)
- [Ozone co-treated with Chlorine] results in decreased expression of RAB2 mRNA (PMID 18636392)
- [Ozone co-treated with Chlorine] results in increased expression of RAB3B mRNA (PMID 18636392)
- [Ozone co-treated with Chlorine] results in increased expression of RAB3D mRNA (PMID 18636392)
- [Ozone co-treated with Chlorine] results in decreased expression of RAB4A mRNA (PMID 18636392)
- [Ozone co-treated with Chlorine] affects the expression of RALA mRNA (PMID 18636392)
- [Ozone co-treated with Chlorine] results in increased expression of RALGDS mRNA (PMID 18636392)
- [Ozone co-treated with Chlorine] results in decreased expression of RASA1 mRNA (PMID 18636392)
- [Ozone co-treated with Chlorine] results in increased expression of RIMS1 mRNA (PMID 18636392)
- [Ozone co-treated with Chlorine] results in decreased expression of RIN1 mRNA (PMID 18636392)
- [Ozone co-treated with Chlorine] results in decreased expression of RNPEP mRNA (PMID 18636392)
- [Ozone co-treated with Chlorine] results in decreased expression of RPL10 mRNA (PMID 18636392)
- [Ozone co-treated with Chlorine] affects the expression of RPL11 mRNA (PMID 18636392)
- [Ozone co-treated with Chlorine] results in decreased expression of RPL12 mRNA (PMID 18636392)
- [Ozone co-treated with Chlorine] results in decreased expression of RPL13 mRNA (PMID 18636392)
- [Ozone co-treated with Chlorine] results in decreased expression of RPL21 mRNA (PMID 18636392)
- [Ozone co-treated with Chlorine] results in decreased expression of RPL36AL mRNA (PMID 18636392)
- [Ozone co-treated with Chlorine] results in decreased expression of RPS11 mRNA (PMID 18636392)
- [Ozone co-treated with Chlorine] results in decreased expression of RPS12 mRNA (PMID 18636392)
- [Ozone co-treated with Chlorine] results in decreased expression of RPS17 mRNA (PMID 18636392)
- [Ozone co-treated with Chlorine] affects the expression of RPS19 mRNA (PMID 18636392)
- [Ozone co-treated with Chlorine] results in decreased expression of RPS29 mRNA (PMID 18636392)
- [Ozone co-treated with Chlorine] results in decreased expression of RPS4X mRNA (PMID 18636392)
- [Ozone co-treated with Chlorine] results in decreased expression of S1PR2 mRNA (PMID 18636392)
- [Ozone co-treated with Chlorine] affects the expression of SCN2B mRNA (PMID 18636392)
- [Ozone co-treated with Chlorine] results in increased expression of SCN4A mRNA (PMID 18636392)
- [Ozone co-treated with Chlorine] affects the expression of SCP2 mRNA (PMID 18636392)
- [Ozone co-treated with Chlorine] results in increased expression of SCTR mRNA (PMID 18636392)
- [Ozone co-treated with Chlorine] results in increased expression of SELP mRNA (PMID 18636392)
- [Ozone co-treated with Chlorine] results in decreased expression of SERPINB5 mRNA (PMID 18636392)
- [Ozone co-treated with Chlorine] affects the expression of SERPINE1 mRNA (PMID 18636392)
- [Ozone co-treated with Chlorine] results in increased expression of SGK1 mRNA (PMID 18636392)
- [Ozone co-treated with Chlorine] results in decreased expression of SIRPA mRNA (PMID 18636392)
- [Ozone co-treated with Chlorine] affects the expression of SLC10A1 mRNA (PMID 18636392)
- [Ozone co-treated with Chlorine] results in increased expression of SLC14A2 mRNA (PMID 18636392)
- [Ozone co-treated with Chlorine] results in increased expression of SLC15A1 mRNA (PMID 18636392)
- [Ozone co-treated with Chlorine] results in decreased expression of SLC15A4 mRNA (PMID 18636392)
- [Ozone co-treated with Chlorine] results in increased expression of SLC16A1 mRNA (PMID 18636392)
- [Ozone co-treated with Chlorine] results in decreased expression of SLC17A1 mRNA (PMID 18636392)
- [Ozone co-treated with Chlorine] results in increased expression of SLC18A1 mRNA (PMID 18636392)
- [Ozone co-treated with Chlorine] affects the expression of SLC1A6 mRNA (PMID 18636392)
- [Ozone co-treated with Chlorine] results in increased expression of SLC22A1 mRNA (PMID 18636392)
- [Ozone co-treated with Chlorine] results in increased expression of SLC22A2 mRNA (PMID 18636392)
- [Ozone co-treated with Chlorine] results in decreased expression of SLC4A2 mRNA (PMID 18636392)
- [Ozone co-treated with Chlorine] results in increased expression of SLC6A12 mRNA (PMID 18636392)
- [Ozone co-treated with Chlorine] results in increased expression of SLC6A15 mRNA (PMID 18636392)
- [Ozone co-treated with Chlorine] results in decreased expression of SLC6A9 mRNA (PMID 18636392)
- [Ozone co-treated with Chlorine] results in decreased expression of SLC7A1 mRNA (PMID 18636392)
- [Ozone co-treated with Chlorine] results in increased expression of SLC9A2 mRNA (PMID 18636392)
- [Ozone co-treated with Chlorine] affects the expression of SLCO1A1 mRNA (PMID 18636392)
- [Ozone co-treated with Chlorine] results in increased expression of SLCO1A4 mRNA (PMID 18636392)
- [Ozone co-treated with Chlorine] results in decreased expression of SMAD1 mRNA (PMID 18636392)
- [Ozone co-treated with Chlorine] results in decreased expression of SMN1 mRNA (PMID 18636392)
- [Ozone co-treated with Chlorine] results in increased expression of SNAP25 mRNA (PMID 18636392)
- [Ozone co-treated with Chlorine] affects the expression of SPON1 mRNA (PMID 18636392)
- [Ozone co-treated with Chlorine] affects the expression of SSRP1 mRNA (PMID 18636392)
- [Ozone co-treated with Chlorine] results in increased expression of SST mRNA (PMID 18636392)
- [Ozone co-treated with Chlorine] affects the expression of SSTR3 mRNA (PMID 18636392)
- [Ozone co-treated with Chlorine] affects the expression of STX1B mRNA (PMID 18636392)
- [Ozone co-treated with Chlorine] affects the expression of STX5A mRNA (PMID 18636392)
- [Ozone co-treated with Chlorine] affects the expression of STX6 mRNA (PMID 18636392)
- [Ozone co-treated with Chlorine] affects the expression of SULT1B1 mRNA (PMID 18636392)
- [Ozone co-treated with Chlorine] results in increased expression of SV2B mRNA (PMID 18636392)
- [Ozone co-treated with Chlorine] results in increased expression of SYP mRNA (PMID 18636392)
- [Ozone co-treated with Chlorine] results in decreased expression of SYT11 mRNA (PMID 18636392)
- [Ozone co-treated with Chlorine] results in increased expression of SYT2 mRNA (PMID 18636392)
- [Ozone co-treated with Chlorine] results in increased expression of SYT4 mRNA (PMID 18636392)
- [Ozone co-treated with Chlorine] affects the expression of TACR2 mRNA (PMID 18636392)
- [Ozone co-treated with Chlorine] results in decreased expression of TAP2 mRNA (PMID 18636392)
- [Ozone co-treated with Chlorine] results in increased expression of TBXA2R mRNA (PMID 18636392)
- [Ozone co-treated with Chlorine] results in decreased expression of TFRC mRNA (PMID 18636392)
- [Ozone co-treated with Chlorine] affects the expression of TGFBR1 mRNA (PMID 18636392)
- [Ozone co-treated with Chlorine] results in decreased expression of TIMP1 mRNA (PMID 18636392)
- [Ozone co-treated with Chlorine] affects the expression of TK1 mRNA (PMID 18636392)
- [Ozone co-treated with Chlorine] results in decreased expression of TOP2A mRNA (PMID 18636392)
- [Ozone co-treated with Chlorine] results in decreased expression of TPP2 mRNA (PMID 18636392)
- [Ozone co-treated with Chlorine] results in decreased expression of TUBA1A mRNA (PMID 18636392)
- [Ozone co-treated with Chlorine] affects the expression of TYMS mRNA (PMID 18636392)
- [Ozone co-treated with Chlorine] results in decreased expression of UNC5B mRNA (PMID 18636392)
- [Ozone co-treated with Chlorine] results in decreased expression of VCP mRNA (PMID 18636392)
- [Ozone co-treated with Chlorine] affects the expression of VHL mRNA (PMID 18636392)
- [Ozone co-treated with Chlorine] affects the expression of VIPR1 mRNA (PMID 18636392)
- [Ozone co-treated with Chlorine] affects the expression of VIPR2 mRNA (PMID 18636392)
- [Ozone co-treated with Chlorine] results in decreased expression of YWHAE mRNA (PMID 18636392)
- [Ozone co-treated with Chlorine] affects the expression of YWHAG mRNA (PMID 18636392)
- [Ozone co-treated with Chlorine] results in decreased expression of YWHAH mRNA (PMID 18636392)
- [Ozone co-treated with Chlorine] results in decreased expression of YWHAZ mRNA (PMID 18636392)

Effects on cell and tissue processes:
- [1,3,5,6-tetrahydroxyxanthone results in decreased chloride ion homeostasis] which results in increased abundance of Chlorine, in Urine (PMID 31377058)
- [Amiloride results in decreased chloride ion homeostasis] which results in increased abundance of Chlorine, in Urine (PMID 31377058)
- [bentazone results in decreased chloride ion homeostasis] which results in increased abundance of Chlorine, in Serum (PMID 25863332)
- [[Dichlorodiphenyl Dichloroethylene co-treated with Dietary Fats] results in decreased chloride ion homeostasis] which results in decreased abundance of Chlorine, in Urine (PMID 28572628)
- [Furosemide results in decreased chloride ion homeostasis] which results in increased abundance of Chlorine, in Urine (PMID 31377058)
- Hydrochlorothiazide promotes the reaction [[1,3,5,6-tetrahydroxyxanthone results in decreased chloride ion homeostasis] which results in increased abundance of Chlorine], in Urine (PMID 31377058)
- [Hydrochlorothiazide results in decreased chloride ion homeostasis] which results in increased abundance of Chlorine, in Urine (PMID 31377058)
- NG-Nitroarginine Methyl Ester promotes the reaction [[1,3,5,6-tetrahydroxyxanthone results in decreased chloride ion homeostasis] which results in increased abundance of Chlorine], in Urine (PMID 31377058)
- Chlorine affects inhibitory postsynaptic potential, in Globus Pallidus, Neurons (PMID 1422824)
- Chlorine affects vasodilation, in Pulmonary Artery (PMID 24769334)
